Mirex
Mus musculus, Comparative Toxicogenomics Database, MeSH D008917

Interactions in context:
- Mirex results in increased expression of and results in increased activity of CYP2B10 protein (PMID 8722114)
